# FN1
Organism: Homo sapiens
Source: ICELLNET complex, subfamily

Members (12):
FN1, ITGA2B, ITGA3, ITGA4, ITGA5, ITGA8, ITGA9, ITGAV, ITGB1, ITGB3, ITGB6, ITGB7